FREM1
Organism: Homo sapiens
Identifier: Q5H8C1
Protein name: FRAS1-related extracellular matrix protein 1

Regulation collected from pathway and interaction resources:
AR (Androgen receptor) regulates transcription of FREM1 [HTRIdb; PMID 20610535]

Intercellular roles and location: adhesion, ecm, extracellular, intracellular, matrix adhesion, secreted